Gene cluster studied by experiment.
Organism: Pseudoalteromonas carrageenovora
Genome: LT965928.1, 1244357-1267465
Loci: PCAR9_a20869-PCAR9_a20882
Evidence: sequence homology analysis
PMID: 30524390

Genes in order:

PCAR9_A20869 (garR), 1-879 (+): 2-hydroxy-3-oxopropionate reductase
PCAR9_A20870, 1022-3280 (+): CAZyme, PL6 + PL6_1
PCAR9_A20871 (alg17C), 3283-5505 (+): CAZyme, PL17_2 + PL17
PCAR9_A20872 (kdgF), 5511-5855 (+): Pectin degradation protein KdgF
PCAR9_A20873 (garP), 5859-7166 (+): transporter, TC 2.A.1.14.25
PCAR9_A20874 (kdgK), 7239-8171 (+): signal transduction protein, PfkB
PCAR9_A20875 (eda), 8228-8845 (+): KHG/KDPG aldolase
PCAR9_A20876 (fba1), 8859-9938 (+): Fructose-bisphosphate aldolase
PCAR9_A20877 (fbp), 9938-10900 (+): Fructose-1,6-bisphosphatase class 1
PCAR9_A20878, 11342-14077 (+): CAZyme, PL6_3
PCAR9_A20879, 14350-17397 (+): TonB-dependent receptor
PCAR9_A20880, 18194-21154 (+): transporter, TC 1.B.14.12.2
PCAR9_A20881 (sigW), 21942-22448 (+): transcription factor, GerE,DBD-SUPERFAMILY + 0039939
PCAR9_A20882, 22450-23109 (+): Conserved membrane protein of unknown function

Name of this entry: alginate degradation locus of Pseudoalteromonas carrageenovora (PUL0150).